Compound: Fe-coproporphyrin III
KEGG compound C21284
Also called: Coproheme III

Properties
* Formula: C36H36FeN4O8
* Exact mass: 708.1883
* Mol weight: 708.54

Reactions
* Fe-coproporphyrin III + 2 H+ <=> Coproporphyrin III + Fe2+ (R11329, EC 4.99.1.9)
* Fe-coproporphyrin III + 2 Hydrogen peroxide <=> Heme + 2 CO2 + 4 H2O (R11522, EC 1.3.98.5)
* 12,18-Didecarboxysiroheme <=> Fe-coproporphyrin III (R12001)
* Fe-coproporphyrin III + 2 S-Adenosyl-L-methionine <=> Heme + 2 CO2 + 2 5'-Deoxyadenosine + 2 L-Methionine (R12002, EC 1.3.98.6)
* Fe-coproporphyrin III + Hydrogen peroxide <=> Harderoheme III + CO2 + 2 H2O (R12454, EC 1.3.98.5)

Pathways
* Porphyrin metabolism (map00860)
* Metabolic pathways (map01100)
* Biosynthesis of secondary metabolites (map01110)
* Biosynthesis of cofactors (map01240)

Modules
* Heme biosynthesis, archaea, siroheme => heme (M00847)
* Heme biosynthesis, bacteria, glutamyl-tRNA => coproporphyrin III => heme (M00926)

Cross-references
* PubChem: 318172264
